Pathway figure: How to control selectivity in alkane oxidation? †Electronic supplementary information (ESI) available. See DOI: 10.1039/c8sc04641g
Paper: How to control selectivity in alkane oxidation? †Electronic supplementary information (ESI) available. See DOI: 10.1039/c8sc04641g . Xuan Li, et al. Chem Sci. 2019 Feb 28;10(8):2429-2443. PMC6385647, S1

Caption: . Catalytic cycle of the selective pathway in oxidative dehydrogenation of propane to propene on nano-structured MnWO4 catalysts. The reaction steps as discussed in the text are indicated by numbers in the blue circles.
